Organism: Thermoanaerobacter pseudethanolicus (strain ATCC 33223 / 39E) (Clostridium thermohydrosulfuricum)

Sub-pathway: L-methionine from S-methyl-5-thio-alpha-D-ribose 1-phosphate
Step 1 of 6: Methylthioribose-1-phosphate isomerase, gene mtnA (Teth39_0879), UniProt B0K8S2, EC 5.3.1.23
  5-(methylsulfanyl)-alpha-D-ribose 1-phosphate = 5-(methylsulfanyl)-D-ribulose 1-phosphate [RHEA:19989]
  Evidence for the pathway: by sequence model

Pathway: L-methionine biosynthesis via salvage pathway (amino-acid biosynthesis) in Thermoanaerobacter pseudethanolicus (strain ATCC 33223 / 39E) (Clostridium thermohydrosulfuricum).
